Olfr284 (MGI:MGI:3030118)
GO-CAM causal activity model. Organism: Mus musculus.

Annotated activities:
- Or8s5 acts causally upstream of or within sensory perception of smell [sequence alignment: PMID 14611657]
- Or8s5 acts causally upstream of or within G protein-coupled receptor signaling pathway [sequence alignment: PMID 14611657]
- Or8s5 has olfactory receptor activity [sequence alignment: PMID 14611657]
Other statements:
- Or8s5 (located in membrane) [sequence alignment: PMID 14611657]